Pathway: molybdopterin biosynthesis
Organism: Klebsiella variicola (strain 342) (Klebsiella pneumoniae)

Class: Cofactor biosynthesis

Member: GTP 3',8-cyclase, gene moaA (KPK_3762), UniProt B5XYW6, EC 4.1.99.22
  GTP + AH2 + S-adenosyl-L-methionine = (8S)-3',8-cyclo-7,8-dihydroguanosine 5'-triphosphate + 5'-deoxyadenosine + L-methionine + A + H(+) [RHEA:49576]
  Cofactors: [4Fe-4S] cluster
  Function: Catalyzes the cyclization of GTP to (8S)-3',8-cyclo-7,8-dihydroguanosine 5'-triphosphate.
  Evidence for the pathway: by sequence model
Member: Cyclic pyranopterin monophosphate synthase, gene moaC (KPK_3760), UniProt B5XYW4, EC 4.6.1.17
  (8S)-3',8-cyclo-7,8-dihydroguanosine 5'-triphosphate = cyclic pyranopterin phosphate + diphosphate [RHEA:49580]
  Evidence for the pathway: by sequence model
